Compartmentalization and metabolic regulation of glycolysis
Compartmentalization and metabolic regulation of glycolysis. Gregory G. Fuller, et al. J Cell Sci. 2021 Oct 15;134(20):jcs258469. PMC8572002, F1

Glycolysis and related pathways. In the upstream glycolysis reactions, glucose is phosphorylated, isomerized to F6P, and phosphorylated once more, generating F16BP through the action of hexokinase (HXK), glucose phosphate isomerase (GPI) and phosphofructokinase (PFK), respectively. The reverse reaction of PFK is catalyzed by fructose-1,6-bisphosphatase (FBPase; not depicted). Next, F16BP is cleaved by aldolase (ALDO) into dihydroxyacetone phosphate (DHAP) and glyceraldehyde-3-phosphate (GAP). DHAP can interconvert with GAP through triose phosphate isomerase (TPI) activity, thus generating two equivalents of GAP per molecule of glucose. In an NAD+-dependent reaction, glyceraldehyde phosphate dehydrogenase (GAPDH) converts GAP into 1,3-bisphosphoglycerate (13BPG). Phosphoglycerate kinase (PGK) generates ATP when converting 13BPG into 3-phosphoglycerate (3PG), which is then converted into 2-phosphoglycerate (2PG) by phosphoglycerate mutase. Enolase (ENO) converts 2PG into phosphoenolpyruvate (PEP), the substrate of the final glycolytic enzyme, pyruvate kinase (PYK) which generates ATP and pyruvate. The reverse of this reaction is catalyzed by phosphoenolpyruvate carboxykinase (PEPCK; not depicted). At multiple steps, metabolites can enter other pathways beginning with glucose phosphate, which can be directed into glycogen biosynthesis or the pentose phosphate pathway by phosphoglucomutase (PGM) or glucose-6-phosphate dehydrogenase (G6PDH), respectively. Downstream, 3PG can be directed into serine biogenesis. Pyruvate from glycolysis is either converted into ethanol (yeast) or lactic acid (metazoans) by fermentation in the cytoplasm or enters the TCA cycle in the mitochondria generating additional ATP. Glycolysis enzymes are indicated in green ovals and enzymes of related pathways appear in blue ovals.
